Organism: Chlorobaculum tepidum (strain ATCC 49652 / DSM 12025 / NBRC 103806 / TLS) (Chlorobium tepidum)

Member: Apolipoprotein N-acyltransferase, gene lnt (CT1498), UniProt Q8KCC4, EC 2.3.1.269
  N-terminal S-1,2-diacyl-sn-glyceryl-L-cysteinyl-[lipoprotein] + a glycerophospholipid = N-acyl-S-1,2-diacyl-sn-glyceryl-L-cysteinyl-[lipoprotein] + a 2-acyl-sn-glycero-3-phospholipid + H(+) [RHEA:48228]
  Location: Cell inner membrane; Multi-pass membrane protein
  Evidence for the pathway: by sequence model

Pathway: lipoprotein biosynthesis (N-acyl transfer) (protein modification) in Chlorobaculum tepidum (strain ATCC 49652 / DSM 12025 / NBRC 103806 / TLS) (Chlorobium tepidum).
